Compound: Rhodolaureol
KEGG compound C17184

Properties:
* Formula: C15H22BrClO
* Exact mass: 332.0543
* Mol weight: 333.69

Cross-references:
* CAS: 83108-36-5
* PubChem: 135626095
* KNApSAcK: C00021981 C00021996
